Curated chemical-gene interactions, Comparative Toxicogenomics Database
Organism: Canis lupus familiaris

Interactions in context:
- [the compound results in decreased activity of SLC22A6 protein] which results in decreased uptake of Indican (PMID 36243147)

Compound: Pantoprazole (MeSH D000077402)
